SCAF8 (SR-related CTD-associated factor 8)
Signalling relations curated in SPIKE. Organism: Homo sapiens.

- Upstream: ATR regulates (effect not stated) SCAF8 by phosphorylation. Stokes et al (Comb Lab) [Stokes 2007, PMID 18077418]
- Upstream: ATM regulates (effect not stated) SCAF8 by phosphorylation [Matsuoka 2007, PMID 17525332]